MNXR134544: trans-3-Chloroacrylic acid chlorohydrolase

Reaction: 3-oxopropanoate (MNXM1368841) = trans-3-Chloroacrylic acid (MNXM738792) + H2O (WATER)
Not balanced or not checked.
Compounds:
- 3-oxopropanoate (MNXM1368841; chebi:33190), C3H3O3, charge -1, SMILES O=CCC(=O)[O-]
- trans-3-Chloroacrylic acid (MNXM738792; keggC:C06614), C3H3ClO2, charge 0, SMILES O=C(O)/C=C/Cl
- H2O (WATER; mnx:WATER), H2O, charge 0, SMILES [H]O[H]
EC numbers: 3.8.1.-

The same reaction in each source database:
- ModelSEED rxn03672 (trans-3-Chloroacrylic acid chlorohydrolase): H2O + trans-3-Chloroacrylic acid = 3-Oxopropanoate
